An enzyme

[Reaction]
  dibenzothiophene + 2 FMNH2 + 2 O2 = dibenzothiophene-5,5-dioxide + 2 FMN + 2 H2O (overall reaction)
  (1a) dibenzothiophene + FMNH2 + O2 = dibenzothiophene-5-oxide + FMN + H2O
  (1b) dibenzothiophene-5-oxide + FMNH2 + O2 = dibenzothiophene-5,5-dioxide + FMN + H2O

[Reactions in KEGG]
  Dibenzothiophene + 2 Reduced FMN + 2 Oxygen <=> Dibenzothiophene-5,5-dioxide + 2 FMN + 2 H2O (R11163)
  Dibenzothiophene + Reduced FMN + Oxygen <=> Dibenzothiophene-5-oxide + FMN + H2O (R11161)
  Dibenzothiophene-5-oxide + Reduced FMN + Oxygen <=> Dibenzothiophene-5,5-dioxide + FMN + H2O (R11162)

[Substrates]
  dibenzothiophene; FMNH2; O2; dibenzothiophene-5-oxide

[Products]
  dibenzothiophene-5,5-dioxide; FMN; H2O; dibenzothiophene-5-oxide

The enzyme described above: dibenzothiophene monooxygenase
EC 1.14.14.21
Class: Oxidoreductases > Acting on paired donors, with incorporation or reduction of molecular oxygen > With reduced flavin or flavoprotein as one donor, and incorporation of one atom of oxygen into the other donor
Systematic name: dibenzothiophene,FMNH2:oxygen oxidoreductase
Also called: dszC (gene name)

[Comment]
  This bacterial enzyme catalyses the first two steps in the desulfurization pathway of dibenzothiophenes, the oxidation of dibenzothiophene into dibenzothiophene sulfone via dibenzothiophene-5-oxide. The enzyme forms a two-component system with a dedicated NADH-dependent FMN reductase (EC 1.5.1.42) encoded by the dszD gene, which also interacts with EC 1.14.14.22, dibenzothiophene sulfone monooxygenase.

[Orthologs]
  dibenzothiophene monooxygenase (dszC, K22219)

[History]
  EC 1.14.14.21 created 2016

[References]
  Gray KA et al. Molecular mechanisms of biocatalytic desulfurization of fossil fuels. Nat Biotechnol 14:1705-9 (1996) PMID:9634856
  Liu S et al. Crystal structure of DszC from Rhodococcus sp. XP at 1.79 A. Proteins 82:1708-20 (2014) PMID:24470304
  Guan LJ et al. Crystal structures of apo-DszC and FMN-bound DszC from Rhodococcus erythropolis D-1. FEBS J 282:3126-35 (2015) PMID:25627402
